Caption: A decrease in GM3 levels or glycolipid accumulation, as a result of the reaction catalysed by highly expressed NEU3, promotes cell adhesion to laminins, integrin-mediated signalling to ERK and subsequent activation of cell proliferation, but attenuates adhesion to fibronectin and its related signalling pathway. On laminins, including laminin-1, laminin-10/11 and laminin-5, stimulation of cell adhesion and proliferation could be mediated by integrins α6β1 and α3β1 via increased integrin β1 phosphorylation, whereas suppression of integrin α5β1-mediated signalling would occur on fibronectin. Furthermore, in the absence or presence of NEU3 product(s), the NEU3 molecule itself could interact with integrin α6β4 and promote Shc phosphorylation and recruitment of Grb2 through integrin β4 phosphorylation.
Paper: Plasma-membrane-associated sialidase (NEU3) differentially regulates integrin-mediated cell proliferation through laminin- and fibronectin-derived signalling. Kengo Kato, et al. Biochem J. 2006 Mar 15;394(Pt 3):647-656. PMC1383714, Figure 8
Pathway figure: Plasma-membrane-associated sialidase (NEU3) differentially regulates integrin-mediated cell proliferation through laminin- and fibronectin-derived signalling
